Transcription factor: ATF4 (activating transcription factor 4)
Species: Homo sapiens
Database: TRRUST v2
Content: regulatory links found by sentence-based text mining and checked by hand

Activated targets (20):
- CEBPB (CCAAT enhancer binding protein beta): PMID 16026328
- FGF19 (fibroblast growth factor 19): PMID 23205607
- DDIT4 (DNA damage inducible transcript 4): PMID 19059405, 19439225
- VEGFA (vascular endothelial growth factor A): PMID 15788408, 18829529, 18451308, 22915762, 23908598
- DDIT3 (DNA damage inducible transcript 3): PMID 16246168, 17276738, 20020050, 21044953, 21966512, 17455323, 22691366
- HRK (harakiri, BCL2 interacting protein): PMID 23090478
- CHAC1 (ChaC glutathione specific gamma-glutamylcyclotransferase 1): PMID 21737788
- NDC80 (NDC80 kinetochore complex component): PMID 17822787
- ASNS (asparagine synthetase (glutamine-hydrolyzing)): PMID 11960987, 16164412, 17276738, 15385533, 23403946
- PLAU (plasminogen activator, urokinase): PMID 18829529
- SIGMAR1 (sigma receptor chaperone 1): PMID 22079628
- TRIB3 (tribbles pseudokinase 3): PMID 15775988, 20592469, 21220698
- APOE (apolipoprotein E): PMID 22028770
- MAP1LC3B (microtubule associated protein 1 light chain 3 beta): PMID 20038797, 20514020
- ATG5 (autophagy related 5): PMID 20038797
- NUPR1 (nuclear protein 1, transcriptional regulator): PMID 19946894
- ATF3 (activating transcription factor 3): PMID 16246168, 21801305, 22819556
- DDR2 (discoidin domain receptor tyrosine kinase 2): PMID 20564243
- IGFBP1 (insulin like growth factor binding protein 1): PMID 16687408
- FGF21 (fibroblast growth factor 21): PMID 22233381

Repressed targets (3):
- IRF7 (interferon regulatory factor 7): PMID 21148039
- SIRT2 (sirtuin 2): PMID 21801305
- HSPA5 (heat shock protein family A (Hsp70) member 5): PMID 16205636

Targets reported both ways (1):
- SIRT1 (sirtuin 1): PMID 22363646, 21801305

Targets, direction not stated (11):
- IL6 (interleukin 6): PMID 16931790
- PTGS2 (prostaglandin-endoperoxide synthase 2): PMID 21244365
- S100P (S100 calcium binding protein P): PMID 19073601
- BGLAP (bone gamma-carboxyglutamate protein): PMID 21866569
- MCL1 (MCL1 apoptosis regulator, BCL2 family member): PMID 22128141
- F7 (coagulation factor VII): PMID 22848420
- TNFRSF10B (TNF receptor superfamily member 10b): PMID 21044953
- CA9 (carbonic anhydrase 9): PMID 19564335
- CCL2 (C-C motif chemokine ligand 2): PMID 16931790
- DISC1 (DISC1 scaffold protein): PMID 12812986
- CXCL8 (C-X-C motif chemokine ligand 8): PMID 16931790
